Pathway figure: The Rap1 signaling pathway
Paper: Expression Status of Rap1 Pathway-Related Genes in Liver Metastases Compared with Corresponding Primary Colorectal Cancer. Maryam Abbastabar, et al. Cancers (Basel). 2024 Jan;16(1). PMC10778515, F6
Automatic matches of the figure's words to Homo sapiens gene names (unchecked): FGF1, GRB2, NGF, KDR, NRAS

Caption: A schematic representation of the Rap1 signaling pathway. The growth factors FGF1, NGF, and VEGF act as external signals which bind to their receptors (FGFR, TrkA, and KDR) located in the cell membrane. This promotes autophosphorylation of the tyrosine domains within the cytosolic site of receptors. These domains are then bound by an adaptor protein, growth factor receptor-bound protein (GRB), which in turn binds to the son of sevenless (SOS) protein. The activated SOS protein will now promote the exchange of GDP, bound to the NRAS protein, to GTP. Activated NRAS will result in the subsequent activation of the downstream signal components of MEK/ERK and PI3K/Akt pathway proteins. Ultimately, this will result in the activation of transcription factors such as Myc, Fos, and Jun in the nucleus, resulting in the regulation of gene expression. The figure was created with BioRender.com (accessed on 19 November 2023) [36]
